Kpna1: innate immunity interactions
Curated in InnateDB. Organism: Mus musculus.

Eed physically associates with Kpna1 (physical association). coimmunoprecipitation, stem cell, embryo, PMID 24457600